Pathway figure: Schematic representation of BTZ cellular uptake by normal and MM cells
Paper: Enhancing proteasome-inhibitory activity and specificity of bortezomib by CD38 targeted nanoparticles in multiple myeloma. Pilar de la Puente, et al. J Control Release. 2018 Jan 28;270:158-176. PMC6056271, F10
Candidate Homo sapiens genes, from OCR of the figure and alias matching: CD38, CLTB, CLTA, NPS, CLTC

Caption: Schematic representation of BTZ cellular uptake by normal and MM cells. (Left) Free BTZ penetrates into all cells by passive diffusion and preferentially inhibits the overexpressed proteasome in MM cells, even at a low drug concentration. (Right) BTZ-loaded anti-CD38 chitosan NPs bind to CD38+ MM cells, and BTZ can be released directly from the NPs attached to the surface or anti-CD38 NPs entered CD38+ MM cells via the endocytic pathway (inhibited by 4°C incubation). Clathrin- (inhibited by chlorpromazine, chlorp.), caveolae-mediated endocytosis (inhibited by nystatin) incorporated anti-CD38 chitosan NPs into early endosomes, which will be transformed into late endosomes (inhibited by EGA). Through both mechanisms BTZ is presented at a higher drug concentration to the proteasome based on higher availability of BTZ inside the cells through either diffusion from the anti-CD38 NPs that bind to the surface or the endocytosed anti-CD38 NPs.
